PSMD11: innate immunity interactions
Curated in InnateDB. Organism: Homo sapiens.

- APP interacts with PSMD11 (physical association). protein array, PMID 21832049
- PSMD11 interacts with NFKB2 (physical association). two hybrid, PMID 12185077; anti tag coimmunoprecipitation, kidney cell line, PMID 12185077; affinity chromatography technology, PMID 12185077